Reactions of EC class 1.17.5 outside named pathways (BKMS-react)

- formate dehydrogenase-N (EC 1.17.5.3): formate + a quinone = CO2 + a quinol
   note: natural substrates
   ids: BRENDA BR49157
- formate dehydrogenase-N (EC 1.17.5.3): formate + electron-transfer quinone + H+ = CO2 + electron-transfer quinol
   note: natural substrates
   ids: MetaCyc RXN-11237
- formate dehydrogenase-N (EC 1.17.5.3): formate + benzyl viologen = CO2 + reduced benzyl viologen
   note: natural substrates, generic
   ids: BRENDA BS189133
- carotenoid ketolase (quinone) (EC 1.17.5.B2): beta-carotene + benzoquinone + H2O = echinenone + benzoquinol + 2 H+
   note: natural substrates
   ids: BRENDA BR50392
- phenylacetyl-CoA dehydrogenase (EC 1.17.5.1): phenylacetyl-CoA + H2O + ubiquinone = phenylglyoxylyl-CoA + ubiquinol
   note: natural substrates
   ids: BRENDA BS370644